S-formylglutathione hydrolase frmB (frmB, b0355, UniProt P51025); also called FGH

Organism: Escherichia coli K-12 MG1655
EC: 3.1.2.12
Location: Cytoplasmic
General function: Involved in carboxylesterase activity
Specific function: Serine hydrolase involved in the detoxification of formaldehyde. Hydrolyzes S-formylglutathione to glutathione and formate. Shows also esterase activity against two pNP-esters (pNP- acetate and pNP-propionate), alpha-naphthyl acetate and lactoylglutathione

Pathways
Methane metabolism (ec00680); Microbial metabolism in diverse environments (ec01120)

Metabolites
Formic acid; Glutathione; Hydrogen ion; S-Formylglutathione; Water

Gene Ontology
Component: cytoplasmic membrane-bounded vesicle; cytoplasmic vesicle; organelle; vesicle
Function: carboxylesterase activity; catalytic activity; hydrolase activity; hydrolase activity, acting on ester bonds; S-formylglutathione hydrolase activity; thiolester hydrolase activity

References
PMID 9278503, PMID 16567800, PMID 16738553, PMID 15466022